Ribosomal protein S6 kinase alpha-4 (gene RPS6KA4, UniProt O75676, HMDBP01227, locus 11q11-q13); also called 90 kDa ribosomal protein S6 kinase 4, Nuclear mitogen- and stress-activated protein kinase 2, RSKB, Ribosomal protein kinase B, S6K-alpha-4

Organism: Homo sapiens
EC: 2.7.11.1
Location: Nucleus
General function: Involved in protein serine/threonine kinase activity
Specific function: Serine/threonine kinase that may play a role in mediating the growth-factor and stress induced activation of the transcription factor CREB. Essential role in the control of RELA transcriptional activity in response to TNF. Phosphorylates 'Ser- 10' of histone H3 in response to mitogenics, stress stimuli and epidemal growth-factor (EGF) and result in the transcriptional activation of several immediate early genes, including proto- oncogenes FOS and JUN. Mediates the mitogen- and stress-induced phosphorylation of high mobility group protein 14 (HMG-14)
Domains: Pkinase (PF00069), Pkinase_C (PF00433)

Associated metabolites:
Magnesium; Adenosine triphosphate; ADP; Flavin mononucleotide (PMID 10592235); Epidermal growth factor

Gene Ontology:
Function: ion binding; cation binding; metal ion binding; binding; catalytic activity; transferase activity; transferase activity, transferring phosphorus-containing groups; kinase activity; nucleoside binding; purine nucleoside binding; adenyl nucleotide binding; adenyl ribonucleotide binding; atp binding; magnesium ion binding; protein kinase activity; protein serine/threonine kinase activity
Process: metabolic process; cellular metabolic process; phosphorus metabolic process; phosphate metabolic process; phosphorylation; signaling process; signal transmission; protein amino acid phosphorylation; signal transmission via phosphorylation event; intracellular protein kinase cascade

References:
PMID 14702039, PMID 18691976, PMID 19369195, PMID 17344846, PMID 17192257, PMID 9792677, PMID 9687510, PMID 12773393